Med24 (MGI:MGI:1344385)
GO-CAM causal activity model. Organism: Mus musculus.

Annotated activities:
- Med24 acts causally upstream of or within transcription by RNA polymerase II [mutant phenotype: PMID 12093747]
- Med24 acts causally upstream of or within stem cell population maintenance (acts on population of epiblast cell) [mutant phenotype: PMID 20720539]
Other statements:
- Med24 (part of mediator complex) [direct assay: PMID 15340084]
- Med24 (part of mediator complex) [direct assay: PMID 20508642]